Curated chemical-gene interactions, Comparative Toxicogenomics Database
Organism: Mus musculus

Interactions in context:
- the compound inhibits the reaction [Tetradecanoylphorbol Acetate results in increased expression of NOS2 mRNA] (PMID 12086399)
- the compound inhibits the reaction [Tetradecanoylphorbol Acetate results in increased expression of NOS2 protein] (PMID 12086399)
- the compound inhibits the reaction [Tetradecanoylphorbol Acetate results in increased activity of ODC1 protein] (PMID 12201673)
- the compound inhibits the reaction [Tetradecanoylphorbol Acetate results in increased expression of ODC1 mRNA] (PMID 12201673)
- the compound inhibits the reaction [Tetradecanoylphorbol Acetate results in increased expression of PTGS1 protein] (PMID 12086399)
- the compound inhibits the reaction [Tetradecanoylphorbol Acetate results in increased expression of PTGS2 mRNA] (PMID 12201673)
- the compound inhibits the reaction [Tetradecanoylphorbol Acetate results in increased expression of PTGS2 protein] (PMID 12201673)
- the compound inhibits the reaction [Tetradecanoylphorbol Acetate results in increased expression of TNF mRNA] (PMID 12086399)
- the compound inhibits the reaction [Tetradecanoylphorbol Acetate results in increased expression of TNF protein] (PMID 12201673)

Effects on cell and tissue processes:
- the compound inhibits the reaction [Tetradecanoylphorbol Acetate results in increased transcription factor AP-1 complex], in NIH 3T3 Cells (PMID 10517978)

Compound: yakuchinone B (MeSH C121978)
